TRNA-queuosine biosynthesis in Pelotomaculum thermopropionicum (strain DSM 13744 / JCM 10971 / SI)

Class: tRNA modification

Member: S-adenosylmethionine:tRNA ribosyltransferase-isomerase, gene queA (PTH_1031), UniProt A5D3G5, EC 2.4.99.17
  7-aminomethyl-7-carbaguanosine(34) in tRNA + S-adenosyl-L-methionine = epoxyqueuosine(34) in tRNA + adenine + L-methionine + 2 H(+) [RHEA:32155]
  Location: Cytoplasm
  Function: Transfers and isomerizes the ribose moiety from AdoMet to the 7-aminomethyl group of 7-deazaguanine (preQ1-tRNA) to give epoxyqueuosine (oQ-tRNA).
  Evidence for the pathway: by sequence model
Member: Queuine tRNA-ribosyltransferase, gene tgt (PTH_1032), UniProt A5D3G6, EC 2.4.2.29
  7-aminomethyl-7-carbaguanine + guanosine(34) in tRNA = 7-aminomethyl-7-carbaguanosine(34) in tRNA + guanine [RHEA:24104]
  Cofactors: Zn(2+)
  Evidence for the pathway: by sequence model
